SBML model, repository matthiaskoenig/sbmlutils: doublebvp.ode

XPP model
This model was converted from XPP ode format to SBML using sbmlutils-0.1.5a6.
# doublebvp.ode # used for Bose and Rubin, IJBC, Vol. 25, June 30, 2015
# integrate 4 trajectories simultaneously
# (v,g) is the suppressed cell on its last cycle before it becomes active v'=P*(I-v-g*(v-E)) g'=P*(-beta*g)
# (vhat,ghat) is the active cell on its last cycle of being active; ghat \equiv 0 vhat'=P*(I-vhat)
# (vtilde,gtilde) is the formerly suppressed cell on the cycle after its first reset vtilde'=Q*(I-vtilde-gtilde*(vtilde-E)) gtilde'=Q*(-beta*gtilde)
# (vstar,gstar) is the formerly active cell on the cycle after it is first inhibited vstar'=Q*(I-vstar-gstar*(vstar-E)) gstar'=Q*(-beta*gstar)
# two trivial equations are added, so that number of eqns = number of BCs P'=0 Q'=0
# BCs b v-1 b v'-1 b g-g0 b vhat b vtilde b vtilde'-1 b g'-gtilde b vhat'-vstar b vstar'-1
init P=0.65,Q=1.02,v=1,g=1.1,vstar=.96,gstar=1.24 par beta=0.2,I=2,E=-0.1,g0=1.1 @ total=1,dt=.01 done
This file has been produced by sbmlutils.
Copyright © 2017 Matthias Koenig
Redistribution and use of any part of this model, with or without modification, are permitted provided that the following conditions are met:
Redistributions of this SBML file must retain the above copyright notice, this list of conditions and the following disclaimer.
Redistributions in a different form must reproduce the above copyright notice, this list of conditions and the following disclaimer in the documentation and/or other materials provided with the distribution.


Rules and equations
- d(v)/dt = P * (I - v - g * (v - E))
- d(g)/dt = P * (-beta) * g
- d(vhat)/dt = P * (I - vhat)
- d(vtilde)/dt = Q * (I - vtilde - gtilde * (vtilde - E))
- d(gtilde)/dt = Q * (-beta) * gtilde
- d(vstar)/dt = Q * (I - vstar - gstar * (vstar - E))
- d(gstar)/dt = Q * (-beta) * gstar
- d(P)/dt = 0
- d(Q)/dt = 0
- t = time

Functions
- max(x, y) = {x if x > y; otherwise y}
- min(x, y) = {x if x < y; otherwise y}
- heav(x) = {0 if x < 0; 0.5 if x = 0; 1 if x > 0}
- mod(x, y) = {x - y * ceiling(x / y) if x < 0 xor y < 0; otherwise x - y * floor(x / y)}

Parameters
P = 0.65; Q = 1.02; v = 1; g = 1.1; vstar = 0.96; gstar = 1.24; beta = 0.2; I = 2; E = -0.1; g0 = 1.1; vhat = 0; vtilde = 0
gtilde = 0